MNXR100064: Glycine cleavage system lipoamide irreversible mitochondrial

Reaction: (6R)-5,10-methylene-5,6,7,8-tetrahydrofolate (MNXM1102150) + (R)-dihydrolipoamide (MNXM1277) + NH4(+) (MNXM729302) = (6S)-5,6,7,8-tetrahydrofolate (MNXM1103936) + H(+) (MNXM1) + S(8)-aminomethyldihydrolipoamide (MNXM81220)
Mass and charge balanced.
Compounds:
- (6R)-5,10-methylene-5,6,7,8-tetrahydrofolate (MNXM1102150; chebi:15636), C20H21N7O6, charge -2, SMILES NC1=NC2=C(C(=O)N1)N1CN(C3=CC=C(C(=O)N[C@@H](CCC(=O)[O-])C(=O)[O-])C=C3)C[C@H]1CN2
- (R)-dihydrolipoamide (MNXM1277; chebi:43711), C8H17NOS2, charge 0, SMILES NC(=O)CCCC[C@@H](S)CCS
- NH4(+) (MNXM729302; chebi:28938), H4N, charge 1, SMILES [H][N+]([H])([H])[H]
- (6S)-5,6,7,8-tetrahydrofolate (MNXM1103936; chebi:57453), C19H21N7O6, charge -2, SMILES NC1=NC2=C(N[C@@H](CNC3=CC=C(C(=O)N[C@@H](CCC(=O)[O-])C(=O)[O-])C=C3)CN2)C(=O)N1
- H(+) (MNXM1; mnx:PROTON), H, charge 1, SMILES [H+]
- S(8)-aminomethyldihydrolipoamide (MNXM81220; chebi:50622), C9H20N2OS2, charge 0, SMILES NCSCCC(S)CCCCC(N)=O
EC numbers: 2.1.2.10 (aminomethyltransferase)

The same reaction in each source database:
- BiGG GCC2: 5,10-Methylenetetrahydrofolate + Ammonium + Dihydrolipoamide C8H17NOS2 = 5,6,7,8-Tetrahydrofolate + S aminomethyldihydrolipoamide C9H21N2OS2
- BiGG GCC2bim (Glycine cleavage system lipoamide irreversible mitochondrial): Dihydrolipoamide C8H17NOS2 + 5,10-Methylenetetrahydrofolate + Ammonium = S aminomethyldihydrolipoamide C9H21N2OS2 + 5,6,7,8-Tetrahydrofolate
- ModelSEED rxn09498 (glycine-cleavage system (lipoamide) irreversible, mitochondrial; GCC2; glycine-cleavage system (lipoamide) irreversible): Tetrahydrofolate + S-aminomethyldihydrolipoamide = NH3 + 5-10-Methylenetetrahydrofolate + Dihydrolipoamide
- ModelSEED rxn39084 (glycine-cleavage system (lipoamide) irreversible, mitochondrial; GCC2bim; glycine-cleavage system (lipoamide) irreversible): Tetrahydrofolate + S-aminomethyldihydrolipoamide = NH3 + 5-10-Methylenetetrahydrofolate + Dihydrolipoamide
- VMH GCC2bim: 5,6,7,8-Tetrahydrofolate + S-aminomethyldihydrolipoamide => Ammonium + 5,10-Methylenetetrahydrofolate + dihydrolipoamide
